Tsen34 (MGI:MGI:1913328)
GO-CAM causal activity model. Organism: Mus musculus.

Annotated activities:
- Tsen34 has protein binding; input Tpm2 [physical interaction: PMID 11591653]